Organism: Afipia carboxidovorans (strain ATCC 49405 / DSM 1227 / KCTC 32145 / OM5) (Oligotropha carboxidovorans)

Member: Bifunctional protein GlmU, gene glmU (OCAR_6217), UniProt B6JFB2, EC 2.7.7.23, 2.3.1.157
  alpha-D-glucosamine 1-phosphate + acetyl-CoA = N-acetyl-alpha-D-glucosamine 1-phosphate + CoA + H(+) [RHEA:13725]
  N-acetyl-alpha-D-glucosamine 1-phosphate + UTP + H(+) = UDP-N-acetyl-alpha-D-glucosamine + diphosphate [RHEA:13509]
  Cofactors: Mg(2+)
  Location: Cytoplasm
  Evidence for the pathway: by sequence model

Pathway: LPS lipid A biosynthesis (bacterial outer membrane biogenesis) in Afipia carboxidovorans (strain ATCC 49405 / DSM 1227 / KCTC 32145 / OM5) (Oligotropha carboxidovorans).
